Resveratrol Rescue Indoxyl Sulfate-Induced Deterioration of Osteoblastogenesis via the Aryl Hydrocarbon Receptor /MAPK Pathway
PMC7589702

Candidate Homo sapiens genes, from OCR of the figure and alias matching: AHR, ARNT, UNK, RUNX2
